microcin H47 biosynthetic gene cluster from Escherichia coli (MIBiG BGC0000587)

Organism: Escherichia coli (NCBI taxon 562)
Biosynthetic class: ribosomal, RiPP (RiPP type Microcin)
Locus: AJ009631.3
Annotation: completeness unknown, quality questionable.

Compounds
microcin H47: bioactivity: surfactant

Genes, in cluster order
mchA (CAG25570.1; 372 aa, + strand): MchA protein. predicted role: biosynthetic, additional; domains MGT
mchS1 (CAG25571.1; 421 aa, - strand): MchS1 protein. predicted role: biosynthetic, additional
mchS2 (CAG25572.1; 77 aa, - strand): MchS2 protein
mchS3 (CAG25573.1; 144 aa, - strand): MchS3 protein
mchS4 (CAG25574.1; 81 aa, - strand): MchS4 protein
mchX (CAB54532.1; 39 aa, + strand): MchX protein
mchI (CAB54533.1; 69 aa, + strand): MchI protein
mchB (CAB54534.2; 75 aa, + strand): MchB protein
mchC (CAJ44956.1; 516 aa, + strand): MchC protein
mchD (CAJ44957.1; 150 aa, + strand): MchD protein
mchE (CAJ44958.1; 424 aa, + strand): MchE protein. predicted role: transport
mchF (CAJ44959.1; 698 aa, + strand): MchF protein. predicted role: transport; domains Peptidase_C39
mcmI__truncated_ (CAJ44960.1; 48 aa, + strand): McmI (Microcin M immunity protein) truncated protein
mcmA__truncated_ (CAJ44961.1; 73 aa, + strand): McmA (Microcin M precursor) truncated protein
mcmM__truncated_ (CAJ44962.1; 96 aa, - strand): McmM (Microcin M-related protein) truncated protein

References: PMID 9783429, PMID 10471561, PMID 11181394, PMID 12499189, PMID 15047525